Pathway: Alkaloid biosynthesis
Organism: Aspergillus fumigatus (strain ATCC MYA-4609 / CBS 101355 / FGSC A1100 / Af293) (Neosartorya fumigata)

Class: Alkaloid biosynthesis

Member: Nonribosomal peptide synthetase fmqA, gene fmqA, UniProt Q4WLW5, EC 6.3.2.-
  Location: Cytoplasmic vesicle
  Function: Nonribosomal peptide synthetase; part of the gene cluster that mediates the biosynthesis of the antitumor fumiquinazolines that confer a dual-usage capability to defend against phagocytes in the environment and animal hosts, thus contributing to virulence (PubMed:20225828, PubMed:24612080, PubMed:33705521, PubMed:41498629). The simplest member is fumiquinazoline F (FQF) with a 6-6-6 tricyclic core derived from anthranilic acid (Ant), tryptophan (Trp), and alanine (Ala) (PubMed:20225828). Within the pathway, the trimodular NRPS fmqA is responsible for FQF formation (PubMed:20225828). Modules 1, 2 and 3 of fmqA are predicted to activate and load Ant, Trp and Ala, respectively, providing for the assembly of an Ant-Trp-Ala-S-enzyme intermediate that would undergo double cyclization for chain release and generation of the tricyclic 6-6-6 product fumiquinazoline F (PubMed:20225828). The presence of an E domain predicted for module 2 of fmqA is consistent with epimerization of L-Trp to D-Trp during assembly to generate the R-stereocenter at C14 of FQF (PubMed:20225828). The FAD-dependent monooxygenase fmqB and the monomodular NRPS fmqC then maturate FQF to FQA via oxydation of the 2',3'-double bond of the indole side chain of FQF, and acylation the oxidized indole for subsequent intramolecular cyclization to create the 6-5-5-imidazolindolone of FQA, respectively. The FAD-linked oxidoreductase fmqD introduces a third layer of scaffold complexity by converting FQA to the spirohemiaminal FQC, presumably by catalyzing the formation of a transient imine within the pyrazinone ring. FQC subsequently converts nonenzymatically to the known cyclic aminal FQD (Probable).
  Evidence for the pathway: experimental (PMID:20225828, PMID:24612080)
Member: FAD-dependent monooxygenase fmqB, gene fmqB, UniProt Q4WLW7, EC 1.-.-.-
  Location: Cytoplasm
  Function: FAD-dependent monooxygenase; part of the gene cluster that mediates the biosynthesis of the antitumor fumiquinazolines that confer a dual-usage capability to defend against phagocytes in the environment and animal hosts, thus contributing to virulence (PubMed:20804163, PubMed:24612080, PubMed:33705521, PubMed:41498629). Within the pathway the FAD-dependent monooxygenase fmqB and the monomodular NRPS fmqC then maturate FQF to FQA (PubMed:20804163). FmqB oxidizes the 2',3'-double bond of the indole side chain of FQF, and fmqC activates L-Ala as the adenylate, installs it as the pantetheinyl thioester on its carrier protein domain, and acylates the oxidized indole for subsequent intramolecular cyclization to create the 6-5-5-imidazolindolone of FQA (PubMed:20804163). The simplest member is fumiquinazoline F (FQF) with a 6-6-6 tricyclic core derived from anthranilic acid (Ant), tryptophan (Trp), and alanine (Ala) formed by the trimodular NRPS fmqA. The FAD-dependent monooxygenase fmqB and the monomodular NRPS fmqC then maturate FQF to FQA via oxydation of the 2',3'-double bond of the indole side chain of FQF, and acylation the oxidized indole for subsequent intramolecular cyclization to create the 6-5-5-imidazolindolone of FQA, respectively. The FAD-linked oxidoreductase fmqD introduces a third layer of scaffold complexity by converting FQA to the spirohemiaminal FQC, presumably by catalyzing the formation of a transient imine within the pyrazinone ring. FQC subsequently converts nonenzymatically to the known cyclic aminal FQD (Probable).
  Evidence for the pathway: experimental (PMID:20804163, PMID:24612080)
Member: Nonribosomal peptide synthetase fmqC, gene fmqC, UniProt Q4WLW8, EC 6.3.2.-
  Location: Cytoplasm
  Function: Nonribosomal peptide synthetase; part of the gene cluster that mediates the biosynthesis of the antitumor fumiquinazolines that confer a dual-usage capability to defend against phagocytes in the environment and animal hosts, thus contributing to virulence (PubMed:20804163, PubMed:24612080, PubMed:33705521, PubMed:41498629). Within the pathway the FAD-dependent monooxygenase fmqB and the monomodular NRPS fmqC then maturate FQF to FQA (PubMed:20804163). FmqB oxidizes the 2',3'-double bond of the indole side chain of FQF, and fmqC activates L-Ala as the adenylate, installs it as the pantetheinyl thioester on its carrier protein domain, and acylates the oxidized indole for subsequent intramolecular cyclization to create the 6-5-5-imidazolindolone of FQA (PubMed:20804163). The simplest member is fumiquinazoline F (FQF) with a 6-6-6 tricyclic core derived from anthranilic acid (Ant), tryptophan (Trp), and alanine (Ala) formed by the trimodular NRPS fmqA. The FAD-dependent monooxygenase fmqB and the monomodular NRPS fmqC then maturate FQF to FQA via oxydation of the 2',3'-double bond of the indole side chain of FQF, and acylation the oxidized indole for subsequent intramolecular cyclization to create the 6-5-5-imidazolindolone of FQA, respectively. The FAD-linked oxidoreductase fmqD introduces a third layer of scaffold complexity by converting FQA to the spirohemiaminal FQC, presumably by catalyzing the formation of a transient imine within the pyrazinone ring. FQC subsequently converts nonenzymatically to the known cyclic aminal FQD (Probable).
  Evidence for the pathway: experimental (PMID:20804163, PMID:24612080)
Member: FAD-linked oxidoreductase fmqD, gene fmqD, UniProt Q4WLW6, EC 1.-.-.-
  Location: Secreted. Secreted, cell wall
  Function: FAD-linked oxidoreductase; part of the gene cluster that mediates the biosynthesis of the antitumor fumiquinazolines that confer a dual-usage capability to defend against phagocytes in the environment and animal hosts, thus contributing to virulence (PubMed:21899262, PubMed:24612080, PubMed:33705521, PubMed:41498629). Within the pathway fmqD introduces a third layer of scaffold complexity by converting FQA to the spirohemiaminal FQC, presumably by catalyzing the formation of a transient imine within the pyrazinone ring (PubMed:21899262, PubMed:24612080). The simplest member is fumiquinazoline F (FQF) with a 6-6-6 tricyclic core derived from anthranilic acid (Ant), tryptophan (Trp), and alanine (Ala) formed by the trimodular NRPS fmqA. The FAD-dependent monooxygenase fmqB and the monomodular NRPS fmqC then maturate FQF to FQA via oxydation of the 2',3'-double bond of the indole side chain of FQF, and acylation the oxidized indole for subsequent intramolecular cyclization to create the 6-5-5-imidazolindolone of FQA, respectively. The FAD-linked oxidoreductase fmqD then converts FQA to the spirohemiaminal FQC, presumably by catalyzing the formation of a transient imine within the pyrazinone ring. FQC subsequently converts nonenzymatically to the known cyclic aminal FQD (Probable).
  Evidence for the pathway: experimental (PMID:21899262, PMID:24612080)
